# BREAKFIELD_PREDICTED_ATH-MIR156B

Organism: Arabidopsis thaliana
Source: PlantGSEA

Predicted targets of ath-miR156b according to Breakfield et al., Genome Research 2011.

Genes (19):
- AT1G69170 (Squamosa promoter-binding protein-like (SBP domain) transcription factor family protein)
- SPL13B (Squamosa promoter-binding protein-like (SBP domain) transcription factor family protein)
- SPL9 (squamosa promoter binding protein-like 9)
- SPL11 (squamosa promoter-like 11)
- SPL15 (squamosa promoter binding protein-like 15)
- MIR156d (microRNA ath-MIR156d precursor)
- AT2G21840 (Cysteine/Histidine-rich C1 domain family protein)
- SPL3 (squamosa promoter binding protein-like 3)
- SPL5 (squamosa promoter binding protein-like 5)
- SPL13A (Squamosa promoter-binding protein-like (SBP domain) transcription factor family protein)
- MIR156g (ncRNA)
- SPL2
- SPL10 (squamosa promoter binding protein-like 10)
- AT2G46850 (Protein kinase superfamily protein)
- MIR156e (ncRNA)
- AT3G28690 (Protein kinase superfamily protein)
- AT1G62305 (Core-2/I-branching beta-1,6-N-acetylglucosaminyltransferase family protein)
- MIR156f (ncRNA)
- SPL4 (squamosa promoter binding protein-like 4)

Collection: other
